# Clofedanol (INN)
KEGG drug D07721
Also called: Chlophedianol; Antitussin (TN)

Properties:
Formula: C17H20ClNO
Exact mass: 289.1233
Mol weight: 289.80

Efficacy:
Antitussive

Classification:
Anatomical Therapeutic Chemical (ATC) classification > R RESPIRATORY SYSTEM > R05 COUGH AND COLD PREPARATIONS > R05D COUGH SUPPRESSANTS, EXCL. COMBINATIONS WITH EXPECTORANTS > R05DB Other cough suppressants > R05DB10 Clofedanol

Comment:
ATC code: R05DB10
Chemical structure group: DG01087
Product (DG01087): D01389<JP>

Cross-references:
CAS: 791-35-5
PubChem: 51092017
LigandBox: D07721
NIKKAJI: J7.095E
